Proposed Reaction Pathway
NHC-Catalyzed Reactions of Aryloxyacetaldehydes: A Domino Elimination/Conjugate Addition/Acylation Process for the Synthesis of Substituted Coumarins. Eric M. Phillips, et al. Org Lett. ;11(1):105-108. PMC2640423, Scheme 2

Text mining of the figure suggests these Homo sapiens genes: CPSF4, HMGN4, AR
